GSTP1 (Homo sapiens): relations recorded in PathBank
Pathway Commons derived these pairs by rule from the database's reactions. Any PMIDs belong to those reactions, and may not test the pair.

GSTP1 catalyses a step that follows the step catalysed by GLO1; GSS [PMID 807573, 3395122, 3457020, 7646467, 8182750, 8203914 and 25 more]; HAGH.